EC 1.1.1.329: 2-deoxy-scyllo-inosamine dehydrogenase (BRENDA)
Reaction: 2-deoxy-scyllo-inosamine + NAD(P)+ = 3-amino-2,3-dideoxy-scyllo-inosose + NAD(P)H + H+
Class: Oxidoreductases > Acting on the CH-OH group of donors > With NAD+ or NADP+ as acceptor
Synonyms: kanK, neoA
BRENDA pathways: kanamycin biosynthesis
MetaCyc pathways: hygromycin B biosynthesis; kanamycin biosynthesis; paromamine biosynthesis I
KEGG pathways: Biosynthesis of secondary metabolites

Kudo, F.; Yamamoto, Y.; Yokoyama, K.; Eguchi, T.; Kakinuma, K. Biosynthesis of 2-deoxystreptamine by three crucial enzymes in Streptomyces fradiae NBRC 12773 (2005), J. Antibiot., 58, 766-774.
Organisms: Streptomyces fradiae, Streptomyces fradiae NBRC 12773
Protein: neoA (Q53U21) [Streptomyces fradiae, Streptomyces fradiae NBRC 12773]
Substrates and products: 2-deoxy-scyllo-inosamine + NAD+ -> 3-amino-2,3-dideoxy-scyllo-inosose + NADH + H+ [Streptomyces fradiae, Streptomyces fradiae NBRC 12773]; 2-deoxy-scyllo-inosamine + NADP+ -> 3-amino-2,3-dideoxy-scyllo-inosose + NADPH + H+ [Streptomyces fradiae, Streptomyces fradiae NBRC 12773]
Cofactors: NAD+ (enzyme accepts both NAD+ and NADP+) [Streptomyces fradiae]; NADP+ (enzyme accepts both NAD+ and NADP+) [Streptomyces fradiae]
Metals and ions: Zn2+ (assay in presence of) [Streptomyces fradiae]
Cloning: expression in Escherichia coli [Streptomyces fradiae]
Names used: neoA [Streptomyces fradiae]

Nepal, K.; Oh, T.; Sohng, J. Heterologous production of paromamine in Streptomyces lividans TK24 using kanamycin biosynthetic genes from Streptomyces kanamyceticus ATCC12853 (2009), Mol. Cells, 27, 601-608.
Organisms: Streptomyces kanamyceticus, Streptomyces kanamyceticus ATCC 12853
Protein: kanE (Q6L743) [Streptomyces kanamyceticus, Streptomyces kanamyceticus ATCC 12853]
Metals and ions: Zn2+ (presence of Zn2+. The two zinc coordination motifs associated with catalytic and structural zinc ions are important for the construction of the active site and are highly conserved in this family) [Streptomyces kanamyceticus]
Function: physiological function (heterologous expression of enzyme in combination with Streptomyces kanamyceticus genes kacA, KanF, and kanAB in Streptomyces lividans leads to production of paromamine, an intermediate in kanamycin biosynthesis) [Streptomyces kanamyceticus]
Cloning: expression in Streptomyces lividans [Streptomyces kanamyceticus]
Names used: kanK [Streptomyces kanamyceticus]